KEL (Homo sapiens): relations recorded in Comparative Toxicogenomics Database
Pathway Commons computed the links between genes from records about chemicals. Many just mean that two genes share a chemical or a treatment in the cited papers.

KEL is affected by CGP 52608 [PMID 28238834]; aristolochic acid A [PMID 33212167]; benzo[a]pyrene [PMID 27901495]; bis(2-ethylhexyl) phthalate [PMID 31163220]; doxorubicin [PMID 29803840]; ethyl methanesulfonate [PMID 23649840]; formaldehyde [PMID 23649840]; methyl methanesulfonate [PMID 23649840]; phosphoramidon.
KEL is in a complex with RORA.